Vitamin B6 metabolism (KEGG pathway; reactions matched in BKMS-react)

- 2-(hydroxymethyl)-3-(acetamidomethylene)succinate hydrolase (EC 3.5.1.66): 2-(hydroxymethyl)-3-(acetamidomethylene)succinate + 2 H2O = acetate + 2-(hydroxymethyl)-4-oxobutanoate + NH3 + CO2
   note: natural substrates
   ids: KEGG R04397; MetaCyc 3.5.1.66-RXN; BRENDA BR19253
- 5-pyridoxate monooxygenase (EC 1.14.13.241): 3-hydroxy-4-hydroxymethyl-2-methylpyridine-5-carboxylate + NADPH + H+ + O2 = 2-(acetamidomethylene)-3-(hydroxymethyl)succinate + NADP+
   note: natural substrates
   ids: KEGG R04570; MetaCyc 5-PYRIDOXATE-DIOXYGENASE-RXN; BRENDA BR40441
-  (EC 3.1.1); no enzyme assigned: 3-Hydroxy-4-hydroxymethyl-2-methylpyridine-5-carboxylate <=> 5-Pyridoxolactone + H2O
   note: natural substrates
   ids: KEGG R04593; MetaCyc RXN-23318
- pyridoxamine-phosphate transaminase (EC 2.6.1.54): pyridoxamine 5'-phosphate + 2-oxoglutarate = pyridoxal 5'-phosphate + D-glutamate
   note: natural substrates
   ids: KEGG R01580; MetaCyc PYRDAMPTRANS-RXN; BRENDA BR47477
- phosphoserine transaminase (EC 2.6.1.52) [Homo sapiens PSAT1; Mus musculus Psat1; Saccharomyces cerevisiae S288C SER1; Escherichia coli K-12 serC; Arabidopsis thaliana PSAT1, PSAT2; Bacillus subtilis subsp. subtilis str. 168 serC]: 4-phosphooxy-L-threonine + 2-oxoglutarate = (3R)-3-hydroxy-2-oxo-4-phosphooxybutanoate + L-glutamate
   note: natural substrates
   ids: KEGG R05085; MetaCyc PSERTRANSAMPYR-RXN; BRENDA BR52120,BS422428
- pyridoxamine-oxaloacetate transaminase (EC 2.6.1.31); pyridoxamine-phosphate transaminase (EC 2.6.1.54): pyridoxamine + 2-oxoglutarate = pyridoxal + D-glutamate
   note: natural substrates
   ids: KEGG R05839; SABIO-RK 5430; BRENDA BS354480
- pyridoxamine-pyruvate transaminase (EC 2.6.1.30): pyridoxamine + pyruvate = pyridoxal + L-alanine
   note: natural substrates
   ids: KEGG R01712; MetaCyc 2.6.1.30-RXN; SABIO-RK 1824; BRENDA BR47682
- pyridoxamine-oxaloacetate transaminase (EC 2.6.1.31): pyridoxamine + oxaloacetate = pyridoxal + L-aspartate
   note: natural substrates
   ids: KEGG R01713; MetaCyc PYROXALTRANSAM-RXN; SABIO-RK 1825; BRENDA BR47683
- 4-phosphoerythronate dehydrogenase (EC 1.1.1.290) [Escherichia coli K-12 pdxB]: 4-phospho-D-erythronate + NAD+ = (3R)-3-hydroxy-2-oxo-4-phosphooxybutanoate + NADH + H+
   note: natural substrates
   ids: KEGG R04210; MetaCyc ERYTHRON4PDEHYDROG-RXN; BRENDA BR48652,BS378673
- erythrose-4-phosphate dehydrogenase (EC 1.2.1.72) [Escherichia coli K-12 epd]: D-erythrose 4-phosphate + NAD+ + H2O = 4-phosphoerythronate + NADH + 2 H+
   note: epd; natural substrates
   ids: KEGG R01825; MetaCyc ERYTH4PDEHYDROG-RXN; SABIO-RK 1909; BRENDA BR48654
- pyridoxine 5'-phosphate synthase (EC 2.6.99.2) [Escherichia coli K-12 pdxJ]: 1-deoxy-D-xylulose 5-phosphate + 3-amino-2-oxopropyl phosphate = pyridoxine 5'-phosphate + phosphate + 2 H2O
   note: natural substrates
   ids: KEGG R05838; MetaCyc PDXJ-RXN; BRENDA BR48673
- 4-pyridoxic acid dehydrogenase (EC 1.1.99.42): 4-pyridoxate + acceptor = 5-formyl-3-hydroxy-2-methylpyridine-4-carboxylate + reduced acceptor
   note: 4-pyridoxate dehydrogenase; natural substrates, generic
   ids: KEGG R02993; MetaCyc RXN-8757; BRENDA BR52386
- 2-(acetamidomethylene)succinate hydrolase (EC 3.5.1.29); 2-(hydroxymethyl)-3-(acetamidomethylene)succinate hydrolase (EC 3.5.1.66): 2-(acetamidomethylene)succinate + 2 H2O = acetate + succinate semialdehyde + NH3 + CO2
   note: natural substrates
   ids: KEGG R01649; BRENDA BR19243
- spontaneous reaction (EC 0.0.0.0); 4-hydroxythreonine-4-phosphate dehydrogenase (EC 1.1.1.262) [Escherichia coli K-12 pdxA]: (2S)-2-amino-3-oxo-4-phosphonooxybutanoate + H+ = 3-amino-1-hydroxyacetone 1-phosphate + CO2
   note: spontaneous   second step of two-step reaction (see R05837, R05681+R07406); natural substrates
   ids: KEGG R07406; BRENDA BR52880,BS371620
- 4-hydroxythreonine-4-phosphate dehydrogenase (EC 1.1.1.262) [Escherichia coli K-12 pdxA]: 4-(phosphohydroxy)-L-threonine + NAD+ = 2-amino-3-oxo-4-phosphohydroxybutyrate + NADH
   note: first step of two-step reaction (see R05837, R05681+R07406); natural substrates
   ids: KEGG R05681; BRENDA BS139544
-  (EC 4.2.3); threonine synthase (EC 4.2.3.1) [Saccharomyces cerevisiae S288C THR4; Escherichia coli K-12 thrC; Arabidopsis thaliana TS1, TS2; Bacillus subtilis subsp. subtilis str. 168 thrC]: O-Phospho-4-hydroxy-L-threonine + H2O <=> 4-Hydroxy-L-threonine + Orthophosphate
   note: natural substrates
   ids: KEGG R05086; MetaCyc RXN-14125
-  (EC 1.4.3); pyridoxal 5'-phosphate synthase (EC 1.4.3.5) [Homo sapiens PNPO; Mus musculus Pnpo; Saccharomyces cerevisiae S288C PDX3; Escherichia coli K-12 pdxH; Arabidopsis thaliana PPOX1, PPOX2]: Pyridoxamine + H2O + Oxygen <=> Pyridoxal + Ammonia + Hydrogen peroxide
   note: natural substrates
   ids: KEGG R01710; MetaCyc RXN-14203
- no enzyme assigned: Glycolaldehyde + 2-Oxobutanoate + Alanine <=> Pyridoxine
   note: natural substrates
   ids: KEGG R05840
- acid phosphatase (EC 3.1.3.2) [Homo sapiens ACP7, ACP5, ACP1, ACP2, ACP3; Mus musculus Acp7, Acp5, Acp1, Acp2, Acp3; Saccharomyces cerevisiae S288C PHO3, PHO5, PHO11, PHO12, DIA3, LTP1; Escherichia coli K-12 aphA; Arabidopsis thaliana PAP10, PAP11, PAP12, PAP13, PAP15, PAP17, PAP18, PAP19, PAP20, PAP21, PAP22, PAP23]; 4-phytase (EC 3.1.3.26); pyridoxal phosphatase (EC 3.1.3.74) [Homo sapiens PHOSPHO2, PDXP; Mus musculus Phospho2, Pdxp; Escherichia coli K-12 ybhA, yigL]; 3-phytase (EC 3.1.3.8) [Bacillus subtilis subsp. subtilis str. 168 phy]: pyridoxal 5'-phosphate + H2O = pyridoxal + phosphate
   note: natural substrates
   ids: KEGG R00173; MetaCyc 3.1.3.74-RXN; SABIO-RK 728; BRENDA BR48524
- pyridoxal 4-dehydrogenase (EC 1.1.1.107): pyridoxal + NAD+ = 4-pyridoxolactone + NADH + H+
   note: natural substrates
   ids: KEGG R01707; MetaCyc PYRIDOXAL-4-DEHYDROGENASE-RXN; SABIO-RK 1819; BRENDA BR29173
- pyridoxal kinase (EC 2.7.1.35) [Homo sapiens PDXK; Mus musculus Pdxk; Saccharomyces cerevisiae S288C BUD16, BUD17; Escherichia coli K-12 pdxK, pdxY; Arabidopsis thaliana PK; Bacillus subtilis subsp. subtilis str. 168 pdxK]: ATP + pyridoxal = ADP + pyridoxal 5'-phosphate
   note: natural substrates
   ids: KEGG R00174; MetaCyc PYRIDOXKIN-RXN; SABIO-RK 729; BRENDA BR47774
- aldehyde oxidase (EC 1.2.3.1) [Homo sapiens AOX1; Mus musculus Aox1, Aox2, Aox3, Aox4; Arabidopsis thaliana AAO4, GLOX1]; pyridoxal oxidase (EC 1.2.3.8) [Homo sapiens AOX1; Mus musculus Aox1, Aox3]: pyridoxal + H2O + O2 = 4-pyridoxic acid + H2O2
   note: natural substrates
   ids: KEGG R01709; MetaCyc PYRIDOXAL-OXIDASE-RXN; BRENDA BS258253
- pyridoxal 5'-phosphate synthase (EC 1.4.3.5) [Homo sapiens PNPO; Mus musculus Pnpo; Saccharomyces cerevisiae S288C PDX3; Escherichia coli K-12 pdxH; Arabidopsis thaliana PPOX1, PPOX2]: pyridoxine 5'-phosphate + O2 = pyridoxal 5'-phosphate + H2O2
   note: natural substrates
   ids: KEGG R00278; MetaCyc PNPOXI-RXN; SABIO-RK 778; BRENDA BR48819
- acid phosphatase (EC 3.1.3.2) [Homo sapiens ACP7, ACP5, ACP1, ACP2, ACP3; Mus musculus Acp7, Acp5, Acp1, Acp2, Acp3; Saccharomyces cerevisiae S288C PHO3, PHO5, PHO11, PHO12, DIA3, LTP1; Escherichia coli K-12 aphA; Arabidopsis thaliana PAP10, PAP11, PAP12, PAP13, PAP15, PAP17, PAP18, PAP19, PAP20, PAP21, PAP22, PAP23]; pyridoxal phosphatase (EC 3.1.3.74) [Homo sapiens PHOSPHO2, PDXP; Mus musculus Phospho2, Pdxp; Escherichia coli K-12 ybhA, yigL]: pyridoxine 5'-phosphate + H2O = pyridoxine + phosphate
   note: natural substrates
   ids: KEGG R01911; MetaCyc RXN-14181; SABIO-RK 1965; BRENDA BS374484
- no enzyme assigned; 5-formyl-3-hydroxy-2-methylpyridine 4-carboxylic acid 5-dehydrogenase (EC 1.2.1.100): 5-formyl-3-hydroxy-2-methylpyridine-4-carboxylate + NAD+ + H2O = 3-hydroxy-2-methylpyridine-4,5-dicarboxylate + NADH + H+
   note: natural substrates
   ids: KEGG R04524; MetaCyc RXN-8756; SABIO-RK 4202; BRENDA BR52387
- alcohol dehydrogenase (NADP+) (EC 1.1.1.2) [Homo sapiens AKR1A1, AKR7A3; Mus musculus Akr1a1; Saccharomyces cerevisiae S288C ADH6, ADH7, YPR1; Escherichia coli K-12 ahr, dkgA, dkgB, gpr, yahK, yeaE, yqhD]; pyridoxine 4-dehydrogenase (EC 1.1.1.65) [Saccharomyces cerevisiae S288C YPR127W; Escherichia coli K-12 pdxI; Arabidopsis thaliana PLR1]: pyridoxine + NADP+ = pyridoxal + NADPH + H+
   note: natural substrates
   ids: KEGG R01708; MetaCyc PYRIDOXINE-4-DEHYDROGENASE-RXN; SABIO-RK 1820; BRENDA BR29329
- pyridoxine 4-oxidase (EC 1.1.3.12); pyridoxal 5'-phosphate synthase (EC 1.4.3.5) [Homo sapiens PNPO; Mus musculus Pnpo; Saccharomyces cerevisiae S288C PDX3; Escherichia coli K-12 pdxH; Arabidopsis thaliana PPOX1, PPOX2]: pyridoxine + O2 = pyridoxal + H2O2
   note: natural substrates
   ids: KEGG R01711; MetaCyc PYRIDOXINE-4-OXIDASE-RXN; BRENDA BR36730
- pyridoxal kinase (EC 2.7.1.35) [Homo sapiens PDXK; Mus musculus Pdxk; Saccharomyces cerevisiae S288C BUD16, BUD17; Escherichia coli K-12 pdxK, pdxY; Arabidopsis thaliana PK; Bacillus subtilis subsp. subtilis str. 168 pdxK]; hydroxymethylpyrimidine kinase (EC 2.7.1.49) [Saccharomyces cerevisiae S288C THI20, THI21; Escherichia coli K-12 thiD; Arabidopsis thaliana TH1; Bacillus subtilis subsp. subtilis str. 168 thiD]: ATP + pyridoxine = ADP + pyridoxine 5'-phosphate
   note: natural substrates
   ids: KEGG R01909; MetaCyc PNKIN-RXN; SABIO-RK 1963; BRENDA BS357525
- pyridoxine 5-dehydrogenase (EC 1.1.99.9): pyridoxine + O2 = isopyridoxal + H2O2
   note: natural substrates
   ids: KEGG R01910; BRENDA BS451176
- no enzyme assigned: Pyridoxine <=> 1-Deoxy-D-xylulose + 4-Hydroxy-L-threonine
   note: incomplete reaction; natural substrates
   ids: KEGG R01913
- 4-pyridoxolactonase (EC 3.1.1.27): 4-pyridoxolactone + H2O = 4-pyridoxate
   note: natural substrates
   ids: KEGG R02992; MetaCyc 4-PYRIDOXOLACTONASE-RXN; BRENDA BR10650
- 3-hydroxy-2-methylpyridine-4,5-dicarboxylate 4-decarboxylase (EC 4.1.1.51): 3-hydroxy-2-methylpyridine-4,5-dicarboxylate = 3-hydroxy-2-methylpyridine-5-carboxylate + CO2
   note: natural substrates
   ids: KEGG R03461; MetaCyc 4.1.1.51-RXN; BRENDA BR311
- no enzyme assigned; isopyridoxal dehydrogenase (5-pyridoxolactone-forming) (EC 1.1.1.416): isopyridoxal + NAD+ = 5-pyridoxolactone + NADH + H+
   note: natural substrates
   ids: KEGG R05084; MetaCyc RXN-19621; SABIO-RK 11504; BRENDA BR52559
- 3-hydroxy-2-methylpyridine-5-carboxylate monooxygenase (EC 1.14.13.242): 3-hydroxy-2-methylpyridine-5-carboxylate + NADPH + H+ + O2 = 2-(acetamidomethylidene)succinate + NADP+
   note: NADH (see R03385); natural substrates
   ids: KEGG R03386; BRENDA BR40442
- 3-hydroxy-2-methylpyridine-5-carboxylate monooxygenase (EC 1.14.13.242): 3-hydroxy-2-methylpyridine-5-carboxylate + NADH + H+ + O2 = 2-(acetamidomethylidene)succinate + NAD+
   note: NADPH (see R03386); natural substrates
   ids: KEGG R03385; SABIO-RK 3189; BRENDA BR40442_WOP
- pyridoxal 5'-phosphate synthase (EC 1.4.3.5) [Homo sapiens PNPO; Mus musculus Pnpo; Saccharomyces cerevisiae S288C PDX3; Escherichia coli K-12 pdxH; Arabidopsis thaliana PPOX1, PPOX2]: pyridoxamine 5'-phosphate + H2O + O2 = pyridoxal 5'-phosphate + NH3 + H2O2
   note: natural substrates
   ids: KEGG R00277; MetaCyc PMPOXI-RXN; SABIO-RK 777; BRENDA BR36881
- pyridoxal kinase (EC 2.7.1.35) [Homo sapiens PDXK; Mus musculus Pdxk; Saccharomyces cerevisiae S288C BUD16, BUD17; Escherichia coli K-12 pdxK, pdxY; Arabidopsis thaliana PK; Bacillus subtilis subsp. subtilis str. 168 pdxK]; hydroxymethylpyrimidine kinase (EC 2.7.1.49) [Saccharomyces cerevisiae S288C THI20, THI21; Escherichia coli K-12 thiD; Arabidopsis thaliana TH1; Bacillus subtilis subsp. subtilis str. 168 thiD]: ATP + pyridoxamine = ADP + pyridoxamine 5'-phosphate
   note: natural substrates
   ids: KEGG R02493; MetaCyc PYRAMKIN-RXN; BRENDA BS357527
- acid phosphatase (EC 3.1.3.2) [Homo sapiens ACP7, ACP5, ACP1, ACP2, ACP3; Mus musculus Acp7, Acp5, Acp1, Acp2, Acp3; Saccharomyces cerevisiae S288C PHO3, PHO5, PHO11, PHO12, DIA3, LTP1; Escherichia coli K-12 aphA; Arabidopsis thaliana PAP10, PAP11, PAP12, PAP13, PAP15, PAP17, PAP18, PAP19, PAP20, PAP21, PAP22, PAP23]; pyridoxal phosphatase (EC 3.1.3.74) [Homo sapiens PHOSPHO2, PDXP; Mus musculus Phospho2, Pdxp; Escherichia coli K-12 ybhA, yigL]: pyridoxamine 5'-phosphate + H2O = pyridoxamine + phosphate
   note: natural substrates
   ids: KEGG R02494; MetaCyc RXN-14046; SABIO-RK 2424; BRENDA BS374481
Gene names in square brackets are Swiss-Prot proteins with that EC number.